Pathway: coenzyme A biosynthesis
Organism: Chlorobium phaeobacteroides (strain BS1)

Class: Cofactor biosynthesis

Sub-pathway: CoA from (R)-pantothenate
Step 4 of 5: Phosphopantetheine adenylyltransferase, gene coaD (Cphamn1_1109), UniProt B3EQL4, EC 2.7.7.3
  (R)-4'-phosphopantetheine + ATP + H(+) = 3'-dephospho-CoA + diphosphate [RHEA:19801]
  Cofactors: Mg(2+)
  Location: Cytoplasm
  Evidence for the pathway: by sequence model
